Target: FERMT1
Organism: Homo sapiens
Identifier: Q9BQL6
Protein name: Fermitin family homolog 1

Regulation collected from pathway and interaction resources:
- CCNB1+CDK1 complex inhibits FERMT1 [SIGNOR; PMID 35469017]
- CUL9 (Cullin-9) inhibits FERMT1 [SIGNOR; PMID 35469017]
- SRPK1 (SRSF protein kinase 1) acts on FERMT1 [HPRD, PhosphoPoint; PMID 9472028]
- Phosphorylation at Ser174 by CDK1 [SIGNOR; PMID 35469017]; CCNB1 [SIGNOR; PMID 35469017]
- Phosphorylation at Ser176 by CDK1 [SIGNOR; PMID 35469017]; CCNB1 [SIGNOR; PMID 35469017]
- Phosphorylation at Ser179 by CDK1 [SIGNOR; PMID 35469017]; CCNB1 [SIGNOR; PMID 35469017]
- Binding partners, no direction known: ITGB1 [Adhesome, Wang; PMID 14634021]

Intercellular roles and location: intracellular, intracellular intercellular related